MNXR136928: fatty acyl-coa reductase (c16:1(c7))

Reaction: cis-hexadec-7-enoyl-coa + NADPH = cis-hexadec-7-enal + NADP(+) + CoA
Not balanced or not checked.
Compounds:
- cis-hexadec-7-enoyl-coa (MNXM1101257; seedM:cpd16627)
- NADPH (MNXM738702; chebi:57783), C21H26N7O17P3, charge -4, SMILES NC(=O)C1=CN([C@@H]2O[C@H](COP(=O)([O-])OP(=O)([O-])OC[C@H]3O[C@@H](N4C=NC5=C4N=CN=C5N)[C@H](OP(=O)([O-])[O-])[C@@H]3O)[C@@H](O)[C@H]2O)C=CC1
- cis-hexadec-7-enal (MNXM11103; seedM:cpd16626)
- NADP(+) (MNXM5; chebi:58349), C21H25N7O17P3, charge -3, SMILES NC(=O)C1=CC=C[N+]([C@@H]2O[C@H](COP(=O)([O-])OP(=O)([O-])OC[C@H]3O[C@@H](N4C=NC5=C4N=CN=C5N)[C@H](OP(=O)([O-])[O-])[C@@H]3O)[C@@H](O)[C@H]2O)=C1
- CoA (MNXM727276; chebi:57287), C21H32N7O16P3S, charge -4, SMILES CC(C)(COP(=O)([O-])OP(=O)([O-])OC[C@H]1O[C@@H](N2C=NC3=C2N=CN=C3N)[C@H](O)[C@@H]1OP(=O)([O-])[O-])[C@@H](O)C(=O)NCCC(=O)NCCS

The same reaction in each source database:
- ModelSEED rxn12354 (fatty acyl-coa reductase (c16:1(c7)); C16:1(C7)-COA-REDUCTASE-RXN): NADPH + cis-hexadec-7-enoyl-coa = NADP + CoA + cis-hexadec-7-enal
